LM-1685
Homo sapiens, Comparative Toxicogenomics Database, MeSH C501175

Interactions in context:
- 2-(2-amino-3-methoxyphenyl)-4H-1-benzopyran-4-one inhibits the reaction [[LM-1685 co-treated with carboxyamido-triazole] results in decreased expression of AKT1 protein modified form] (PMID 15867384)
- 2-(2-amino-3-methoxyphenyl)-4H-1-benzopyran-4-one inhibits the reaction [[LM-1685 co-treated with carboxyamido-triazole] results in increased cleavage of CASP3 protein] (PMID 15867384)
- 2-(2-amino-3-methoxyphenyl)-4H-1-benzopyran-4-one inhibits the reaction [[LM-1685 co-treated with carboxyamido-triazole] results in decreased expression of CCND1 protein] (PMID 15867384)
- 2-(2-amino-3-methoxyphenyl)-4H-1-benzopyran-4-one inhibits the reaction [[LM-1685 co-treated with carboxyamido-triazole] results in increased activity of MAPK1 protein] (PMID 15867384)
- 2-(2-amino-3-methoxyphenyl)-4H-1-benzopyran-4-one inhibits the reaction [[LM-1685 co-treated with carboxyamido-triazole] results in increased activity of MAPK3 protein] (PMID 15867384)
- 2-(2-amino-3-methoxyphenyl)-4H-1-benzopyran-4-one inhibits the reaction [[LM-1685 co-treated with carboxyamido-triazole] results in increased cleavage of PARP1 protein] (PMID 15867384)

Effects on cell and tissue processes:
- carboxyamido-triazole promotes the reaction [LM-1685 results in increased apoptotic process], in Cecum, Cell Line, Tumor (PMID 15867384)
- LM-1685 promotes the reaction [carboxyamido-triazole results in increased apoptotic process], in Cecum, Cell Line, Tumor (PMID 15867384)
- LM-1685 results in increased apoptotic process, in Cecum, Cell Line, Tumor (PMID 15867384)
- LM-1685 promotes the reaction [carboxyamido-triazole results in decreased cell population proliferation], in Cecum, Cell Line, Tumor (PMID 15867384)
- LM-1685 promotes the reaction [carboxyamido-triazole results in decreased cell population proliferation], in HeLa Cells (PMID 15867384)
- LM-1685 promotes the reaction [carboxyamido-triazole results in decreased cell population proliferation], in Lung, Cell Line, Tumor (PMID 15867384)
- LM-1685 promotes the reaction [carboxyamido-triazole results in decreased cell population proliferation], in Ovary, Cell Line, Tumor (PMID 15867384)
- LM-1685 promotes the reaction [carboxyamido-triazole results in decreased cell population proliferation], in Pancreas, Cell Line, Tumor (PMID 15867384)
- LM-1685 promotes the reaction [carboxyamido-triazole results in decreased cell population proliferation], in Connective Tissue, Cell Line, Tumor (PMID 15867384)
- LM-1685 promotes the reaction [carboxyamido-triazole results in decreased cell population proliferation], in HCT116 Cells (PMID 15867384)
- [LM-1685 promotes the reaction [carboxyamido-triazole results in decreased cell population proliferation]] which results in decreased abundance of Dinoprostone, in Cecum, Cell Line, Tumor (PMID 15867384)
- [LM-1685 promotes the reaction [carboxyamido-triazole results in decreased cell population proliferation]] which results in decreased expression of AKT1 protein modified form, in Cecum, Cell Line, Tumor (PMID 15867384)
- [LM-1685 promotes the reaction [carboxyamido-triazole results in decreased cell population proliferation]] which results in decreased expression of CCND1 protein, in Cecum, Cell Line, Tumor (PMID 15867384)
- [LM-1685 promotes the reaction [carboxyamido-triazole results in decreased cell population proliferation]] which results in increased activity of MAPK1 protein, in Cecum, Cell Line, Tumor (PMID 15867384)
- [LM-1685 promotes the reaction [carboxyamido-triazole results in decreased cell population proliferation]] which results in increased activity of MAPK3 protein, in Cecum, Cell Line, Tumor (PMID 15867384)
- [LM-1685 promotes the reaction [carboxyamido-triazole results in decreased cell population proliferation]] which results in increased cleavage of CASP3 protein, in Cecum, Cell Line, Tumor (PMID 15867384)
- [LM-1685 promotes the reaction [carboxyamido-triazole results in decreased cell population proliferation]] which results in increased cleavage of PARP1 protein, in Cecum, Cell Line, Tumor (PMID 15867384)
- LM-1685 results in decreased cell population proliferation, in Cecum, Cell Line, Tumor (PMID 15867384)
- LM-1685 results in decreased cell population proliferation, in HeLa Cells (PMID 15867384)
- LM-1685 results in decreased cell population proliferation, in Lung, Cell Line, Tumor (PMID 15867384)
- LM-1685 results in decreased cell population proliferation, in Ovary, Cell Line, Tumor (PMID 15867384)
- LM-1685 results in decreased cell population proliferation, in Pancreas, Cell Line, Tumor (PMID 15867384)
- LM-1685 results in decreased cell population proliferation, in Connective Tissue, Cell Line, Tumor (PMID 15867384)
